Presents an overview of the Rho/Rho-associated protein kinases signaling pathway
Rho/ROCK signaling in motility and metastasis of gastric cancer. Tasuku Matsuoka, et al. World J Gastroenterol. 2014 Oct 14;20(38):13756-13766. PMC4194559, F1

Presents an overview of the Rho/Rho-associated protein kinases signaling pathway. MYPT1: Myosin phosphatase 1; MLC: Myosin light chain; ERM: Ezrin/radixin/moesin; ROCK: Rho-associated protein kinases; LIMK: LIM kinase.

Text mining of the figure suggests these Homo sapiens genes: RHO, CDC42, ROCK1, ROCK2, MAP2
